Organism: Brucella canis (strain ATCC 23365 / NCTC 10854 / RM-666)

Sub-pathway: 3-deoxy-D-manno-octulosonate from D-ribulose 5-phosphate
Step 2 of 3: 2-dehydro-3-deoxyphosphooctonate aldolase, gene kdsA (BCAN_A1152), UniProt A9M5E6, EC 2.5.1.55
  D-arabinose 5-phosphate + phosphoenolpyruvate + H2O = 3-deoxy-alpha-D-manno-2-octulosonate-8-phosphate + phosphate [RHEA:14053]
  Location: Cytoplasm
  Evidence for the pathway: by sequence model

Pathway: 3-deoxy-D-manno-octulosonate biosynthesis (carbohydrate biosynthesis) in Brucella canis (strain ATCC 23365 / NCTC 10854 / RM-666).
